Complex: AcrEF-TolC multidrug efflux transport complex
Organism: Escherichia coli K-12
Complex Portal accession: CPX-4265

Responsible for the transport of xenobiotics, such as drugs, out of the cell, in particular from the periplasm. Single-component efflux transporters remove toxic compounds from the cytoplasm to the periplasmic space where tolC-dependent transporters expel them from the cell. Transports acriflavines and indoles. Member of the Resistance-Nodulation-Division (RND) family of efflux pumps. Expression of this system is generally low but it appears to be up-regulated when expression of AcrAB-TolC (CPX-4263) is impaired or in the presence of specific classes of xenobiotic.

Properties: Three TolC protomers assemble to form a continuous, solvent-accessible conduit over 140 A long that spans both the outer membrane and periplasmic space.

Gene Ontology: xenobiotic transmembrane transporter activity (GO:0042910); efflux pump complex (GO:1990281); xenobiotic detoxification by transmembrane export across the cell outer membrane (GO:0140330); periplasmic side of plasma membrane (GO:0098567)

Components:
1. tolC (Outer membrane protein TolC, UniProt P02930), 3 copies
2. acrE (Multidrug export protein AcrE, UniProt P24180)
3. acrF (Multidrug export protein AcrF, UniProt P24181)

Evidence: biological system reconstruction evidence based on inference from background scientific knowledge used in manual assertion (ECO:0005547)
References: PMID 30880703, PMID 26113845